Estradiol (part 7 of 14)
Rattus norvegicus, Comparative Toxicogenomics Database, MeSH D004958

- [estradiol 3-benzoate co-treated with [Testosterone co-treated with Estradiol]] results in increased expression of IFITM1 mRNA (PMID 32741896)
- [bisphenol A co-treated with Estradiol] results in increased expression of IFITM6 mRNA (PMID 26496021)
- [bisphenol A co-treated with Estradiol] results in decreased expression of IGBP1 mRNA (PMID 26496021)
- 2,2',4,4',5-brominated diphenyl ether inhibits the reaction [Estradiol results in increased expression of IGF1 mRNA] (PMID 16414171)
- Estradiol inhibits the reaction [Triiodothyronine results in increased expression of IGF1 mRNA] (PMID 7684602)
- Estradiol inhibits the reaction [Triiodothyronine results in increased secretion of IGF1 protein] (PMID 7684602)
- IGF1 protein results in increased abundance of Estradiol (PMID 21239528)
- [bisphenol A co-treated with Estradiol] results in decreased expression of IGF1R mRNA (PMID 26496021)
- [Estradiol co-treated with Progesterone co-treated with Methylnitrosourea] results in increased expression of IGF1R mRNA (PMID 22465879)
- [Estradiol co-treated with Progesterone co-treated with Methylnitrosourea] results in increased expression of IGF1R protein (PMID 22465879)
- [bisphenol A co-treated with Estradiol] results in increased expression of IGF2BP2 mRNA (PMID 26496021)
- [bisphenol A co-treated with Estradiol] results in decreased expression of IGF2R mRNA (PMID 26496021)
- [bisphenol A co-treated with Estradiol] results in increased expression of IGG-2A mRNA (PMID 26496021)
- [estradiol 3-benzoate co-treated with [Testosterone co-treated with Estradiol]] results in increased expression of IGH-6 mRNA (PMID 32741896)
- [estradiol 3-benzoate co-treated with [Testosterone co-treated with Estradiol]] results in increased expression of IGHA mRNA (PMID 32741896)
- [bisphenol A co-treated with Estradiol] results in increased expression of IGHG mRNA (PMID 26496021)
- [estradiol 3-benzoate co-treated with [Testosterone co-treated with Estradiol]] results in increased expression of IGKV2-112L2 mRNA (PMID 32741896)
- [estradiol 3-benzoate co-treated with [Testosterone co-treated with Estradiol]] results in increased expression of IGKV28 mRNA (PMID 32741896)
- [estradiol 3-benzoate co-treated with [Testosterone co-treated with Estradiol]] results in increased expression of IGKVL15 mRNA (PMID 32741896)
- [estradiol 3-benzoate co-treated with [Testosterone co-treated with Estradiol]] results in increased expression of IGLL1 mRNA (PMID 32741896)
- [bisphenol A co-treated with Estradiol] results in increased expression of IGLON5 mRNA (PMID 26496021)
- [estradiol 3-benzoate co-treated with [Testosterone co-treated with Estradiol]] results in increased expression of IGSF10 mRNA (PMID 32741896)
- [bisphenol A co-treated with Estradiol] results in increased expression of IGSF23 mRNA (PMID 26496021)
- [estradiol 3-benzoate co-treated with [Testosterone co-treated with Estradiol]] results in increased expression of IGSF6 mRNA (PMID 32741896)
- [estradiol 3-benzoate co-treated with [Testosterone co-treated with Estradiol]] results in increased expression of IGSF7L1 mRNA (PMID 32741896)
- [estradiol 3-benzoate co-treated with [Testosterone co-treated with Estradiol]] results in increased expression of IGTP mRNA (PMID 32741896)
- Estradiol promotes the reaction [Plant Preparations results in decreased expression of IHH mRNA] (PMID 26945725)
- [estradiol 3-benzoate co-treated with [Testosterone co-treated with Estradiol]] results in increased expression of IKZF1 mRNA (PMID 32741896)
- [bisphenol A co-treated with Estradiol] results in increased expression of IKZF2 mRNA (PMID 26496021)
- [estradiol 3-benzoate co-treated with [Testosterone co-treated with Estradiol]] results in increased expression of IL10 mRNA (PMID 32741896)
- Estradiol promotes the reaction [Excitatory Amino Acid Agonists results in increased expression of IL10 mRNA] (PMID 29425760)
- [estradiol 3-benzoate co-treated with [Testosterone co-treated with Estradiol]] results in increased expression of IL10RA mRNA (PMID 32741896)
- [Estradiol co-treated with Plant Preparations] results in decreased expression of IL17RD mRNA (PMID 26945725)
- [estradiol 3-benzoate co-treated with [Testosterone co-treated with Estradiol]] results in increased expression of IL1A mRNA (PMID 32741896)
- Estradiol inhibits the reaction [Lipopolysaccharides results in increased secretion of IL1A protein] (PMID 21127968)
- [estradiol 3-benzoate co-treated with [Testosterone co-treated with Estradiol]] results in increased expression of IL1B mRNA (PMID 32741896)
- Estradiol inhibits the reaction [Excitatory Amino Acid Agonists results in increased expression of IL1B mRNA] (PMID 29425760)
- Estradiol inhibits the reaction [Lipopolysaccharides results in increased secretion of IL1B protein] (PMID 21127968)
- [estradiol 3-benzoate co-treated with [Testosterone co-treated with Estradiol]] results in increased expression of IL1R2 mRNA (PMID 32741896)
- [estradiol 3-benzoate co-treated with [Testosterone co-treated with Estradiol]] results in increased expression of IL1RN mRNA (PMID 32741896)
- [estradiol 3-benzoate co-treated with [Testosterone co-treated with Estradiol]] results in increased expression of IL21R mRNA (PMID 32741896)
- [estradiol 3-benzoate co-treated with [Testosterone co-treated with Estradiol]] results in increased expression of IL27RA mRNA (PMID 32741896)
- [estradiol 3-benzoate co-treated with [Testosterone co-treated with Estradiol]] results in increased expression of IL2RA mRNA (PMID 32741896)
- [estradiol 3-benzoate co-treated with [Testosterone co-treated with Estradiol]] results in increased expression of IL36B mRNA (PMID 32741896)
- [Estradiol co-treated with Progesterone] results in decreased expression of IL6 mRNA (PMID 21277368)
- [Estradiol co-treated with Progesterone] results in decreased expression of IL6 protein (PMID 21277368)
- Estradiol inhibits the reaction [Excitatory Amino Acid Agonists results in increased expression of IL6 mRNA] (PMID 29425760)
- Febuxostat inhibits the reaction [Estradiol results in increased expression of IL6 protein] (PMID 32228192)
- [estradiol 3-benzoate co-treated with [Testosterone co-treated with Estradiol]] results in increased expression of IL7R mRNA (PMID 32741896)
- INHA protein results in decreased abundance of Estradiol (PMID 18992787)
- [estradiol 3-benzoate co-treated with [Testosterone co-treated with Estradiol]] results in increased expression of INHBB mRNA (PMID 32741896)
- [Estradiol co-treated with Plant Preparations] results in decreased expression of INMT mRNA (PMID 26945725)
- [estradiol 3-benzoate co-treated with [Testosterone co-treated with Estradiol]] results in increased expression of INPP5D mRNA (PMID 32741896)
- Estradiol inhibits the reaction [Streptozocin results in decreased secretion of INS1 protein] (PMID 20801139)
- [Testosterone co-treated with Estradiol] results in increased expression of INSL6 mRNA (PMID 32741896)
- Estradiol affects the reaction [Streptozocin affects the expression of INSR protein] (PMID 17068109)
- [bisphenol A co-treated with Estradiol] results in decreased expression of IPO4 mRNA (PMID 26496021)
- [bisphenol A co-treated with Estradiol] results in decreased expression of IPO7 mRNA (PMID 26496021)
- [estradiol 3-benzoate co-treated with [Testosterone co-treated with Estradiol]] results in increased expression of IRAG2 mRNA (PMID 32741896)
- [estradiol 3-benzoate co-treated with [Testosterone co-treated with Estradiol]] results in decreased expression of IRAK1BP1 mRNA (PMID 32741896)
- [estradiol 3-benzoate co-treated with [Testosterone co-treated with Estradiol]] results in increased expression of IRAK3 mRNA (PMID 32741896)
- [estradiol 3-benzoate co-treated with [Testosterone co-treated with Estradiol]] results in increased expression of IRF4 mRNA (PMID 32741896)
- [estradiol 3-benzoate co-treated with [Testosterone co-treated with Estradiol]] results in increased expression of IRF7 mRNA (PMID 32741896)
- [estradiol 3-benzoate co-treated with [Testosterone co-treated with Estradiol]] results in increased expression of IRGM mRNA (PMID 32741896)
- [estradiol 3-benzoate co-treated with [Testosterone co-treated with Estradiol]] results in increased expression of IRGM2 mRNA (PMID 32741896)
- [bisphenol A co-treated with Estradiol] results in increased expression of IRS1 mRNA (PMID 26496021)
- [estradiol 3-benzoate co-treated with [Testosterone co-treated with Estradiol]] results in increased expression of ISG15 mRNA (PMID 32741896)
- [bisphenol A co-treated with Estradiol] results in increased expression of ISG20 mRNA (PMID 26496021)
- [bisphenol A co-treated with Estradiol] results in decreased expression of ISY1 mRNA (PMID 26496021)
- [estradiol 3-benzoate co-treated with [Testosterone co-treated with Estradiol]] results in increased expression of ITGA4 mRNA (PMID 32741896)
- [bisphenol A co-treated with Estradiol] results in increased expression of ITGA8 mRNA (PMID 26496021)
- [estradiol 3-benzoate co-treated with [Testosterone co-treated with Estradiol]] results in increased expression of ITGA8 mRNA (PMID 32741896)
- [estradiol 3-benzoate co-treated with [Testosterone co-treated with Estradiol]] results in increased expression of ITGAM mRNA (PMID 32741896)
- Estradiol inhibits the reaction [Excitatory Amino Acid Agonists results in increased expression of ITGAM protein] (PMID 29425760)
- [estradiol 3-benzoate co-treated with [Testosterone co-treated with Estradiol]] results in increased expression of ITGAX mRNA (PMID 32741896)
- [estradiol 3-benzoate co-treated with [Testosterone co-treated with Estradiol]] results in increased expression of ITGB2 mRNA (PMID 32741896)
- [estradiol 3-benzoate co-treated with [Testosterone co-treated with Estradiol]] results in increased expression of ITGB7 mRNA (PMID 32741896)
- [bisphenol A co-treated with Estradiol] results in increased expression of ITGB8 mRNA (PMID 26496021)
- [bisphenol A co-treated with Estradiol] results in increased expression of ITLN1 mRNA (PMID 26496021)
- [bisphenol A co-treated with Estradiol] results in decreased expression of ITPR1 mRNA (PMID 26496021)
- [estradiol 3-benzoate co-treated with [Testosterone co-treated with Estradiol]] results in increased expression of IZUMO1R mRNA (PMID 32741896)
- [bisphenol A co-treated with Estradiol] results in decreased expression of JCAD mRNA (PMID 26496021)
- [bisphenol A co-treated with Estradiol] results in increased expression of JCHAIN mRNA (PMID 26496021)
- [estradiol 3-benzoate co-treated with [Testosterone co-treated with Estradiol]] results in increased expression of JCHAIN mRNA (PMID 32741896)
- [bisphenol A co-treated with Estradiol] results in decreased expression of KA11 mRNA (PMID 26496021)
- [Estradiol co-treated with Plant Preparations] results in increased expression of KAP mRNA (PMID 26945725)
- [estradiol 3-benzoate co-treated with [Testosterone co-treated with Estradiol]] results in decreased expression of KATNAL2 mRNA (PMID 32741896)
- [bisphenol A co-treated with Estradiol] results in decreased expression of KAZALD1 mRNA (PMID 26496021)
- [Estradiol co-treated with Plant Preparations] results in decreased expression of KCNA2 mRNA (PMID 26945725)
- [Testosterone co-treated with Estradiol] results in increased expression of KCNB2 mRNA (PMID 32741896)
- [estradiol 3-benzoate co-treated with [Testosterone co-treated with Estradiol]] results in increased expression of KCND1 mRNA (PMID 32741896)
- [bisphenol A co-treated with Estradiol] results in decreased expression of KCND2 mRNA (PMID 26496021)
- [bisphenol A co-treated with Estradiol] results in increased expression of KCNG3 mRNA (PMID 26496021)
- [Testosterone co-treated with Estradiol] results in increased expression of KCNK12 mRNA (PMID 32741896)
- [estradiol 3-benzoate co-treated with [Testosterone co-treated with Estradiol]] results in increased expression of KCNK7 mRNA (PMID 32741896)
- Fulvestrant inhibits the reaction [Estradiol results in decreased expression of KCNMA1 mRNA] (PMID 16102753)
- Fulvestrant inhibits the reaction [Estradiol results in decreased expression of KCNMA1 mRNA alternative form] (PMID 16102753)
- Fulvestrant inhibits the reaction [Estradiol results in decreased expression of KCNMA1 protein] (PMID 16102753)
- [bisphenol A co-treated with Estradiol] results in increased expression of KCNQ1 mRNA (PMID 26496021)
- [estradiol 3-benzoate co-treated with [Testosterone co-treated with Estradiol]] results in increased expression of KCNQ1 mRNA (PMID 32741896)
- [estradiol 3-benzoate co-treated with [Testosterone co-treated with Estradiol]] results in increased expression of KCNT1 mRNA (PMID 32741896)
- [bisphenol A co-treated with Estradiol] results in decreased expression of KCTD3 mRNA (PMID 26496021)
- [bisphenol A co-treated with Estradiol] results in decreased expression of KHDRBS1 mRNA (PMID 26496021)
- [bisphenol A co-treated with Estradiol] results in increased expression of KHDRBS2 mRNA (PMID 26496021)
- [Testosterone co-treated with Estradiol] results in increased expression of KHDRBS2 mRNA (PMID 32741896)
- [bisphenol A co-treated with Estradiol] results in increased expression of KHDRBS3 mRNA (PMID 26496021)
- [bisphenol A co-treated with Estradiol] results in decreased expression of KIAA1549 mRNA (PMID 26496021)
- [estradiol 3-benzoate co-treated with [Testosterone co-treated with Estradiol]] results in increased expression of KIF18B mRNA (PMID 32741896)
- [estradiol 3-benzoate co-treated with [Testosterone co-treated with Estradiol]] results in increased expression of KIF20A mRNA (PMID 32741896)
- [bisphenol A co-treated with Estradiol] results in increased expression of KIF21A mRNA (PMID 26496021)
- [bisphenol A co-treated with Estradiol] results in increased expression of KIF23 mRNA (PMID 26496021)
- [bisphenol A co-treated with Estradiol] results in increased expression of KIF4A mRNA (PMID 26496021)
- [estradiol 3-benzoate co-treated with [Testosterone co-treated with Estradiol]] results in decreased expression of KIF6 mRNA (PMID 32741896)
- [Testosterone co-treated with Estradiol] results in decreased expression of KIF6 mRNA (PMID 32741896)
- [bisphenol A co-treated with Estradiol] results in increased expression of KIRREL3 mRNA (PMID 26496021)
- [Estradiol co-treated with bisphenol A] results in decreased expression of KITLG mRNA (PMID 27174447)
- [bisphenol A co-treated with Estradiol] results in decreased expression of KLF12 mRNA (PMID 26496021)
- [bisphenol A co-treated with Estradiol] results in increased expression of KLF3 mRNA (PMID 26496021)
- 2-(4-morpholinyl)-8-phenyl-4H-1-benzopyran-4-one inhibits the reaction [Estradiol results in increased expression of KLF4 protein] (PMID 21484412)
- [bisphenol A co-treated with Estradiol] results in increased expression of KLF4 mRNA (PMID 26496021)
- Fulvestrant inhibits the reaction [Estradiol results in increased expression of KLF4 protein] (PMID 21484412)
- KLF4 protein affects the reaction [Estradiol results in increased expression of SOD2] (PMID 21484412)
- KLF4 protein affects the susceptibility to Estradiol (PMID 21484412)
- Wortmannin inhibits the reaction [Estradiol results in increased expression of KLF4 protein] (PMID 21484412)
- [bisphenol A co-treated with Estradiol] results in increased expression of KLF5 mRNA (PMID 26496021)
- [bisphenol A co-treated with Estradiol] results in increased expression of KLF7 mRNA (PMID 26496021)
- [estradiol 3-benzoate co-treated with [Testosterone co-treated with Estradiol]] results in decreased expression of KLHL12 mRNA (PMID 32741896)
- [Testosterone co-treated with Estradiol] results in increased expression of KLHL2 mRNA (PMID 32741896)
- [bisphenol A co-treated with Estradiol] results in increased expression of KLHL22 mRNA (PMID 26496021)
- [estradiol 3-benzoate co-treated with [Testosterone co-treated with Estradiol]] results in increased expression of KLHL3 mRNA (PMID 32741896)
- [estradiol 3-benzoate co-treated with [Testosterone co-treated with Estradiol]] results in increased expression of KLHL6 mRNA (PMID 32741896)
- [Testosterone co-treated with Estradiol] results in increased expression of KLK1C4 mRNA (PMID 32741896)
- [Testosterone co-treated with Estradiol] results in increased expression of KLK1C6 mRNA (PMID 32741896)
- [bisphenol A co-treated with Estradiol] results in increased expression of KLK5L1 mRNA (PMID 26496021)
- [estradiol 3-benzoate co-treated with [Testosterone co-treated with Estradiol]] results in increased expression of KLRA1 mRNA (PMID 32741896)
- [estradiol 3-benzoate co-treated with [Testosterone co-treated with Estradiol]] results in increased expression of KLRA17 mRNA (PMID 32741896)
- [estradiol 3-benzoate co-treated with [Testosterone co-treated with Estradiol]] results in increased expression of KLRA2 mRNA (PMID 32741896)
- [estradiol 3-benzoate co-treated with [Testosterone co-treated with Estradiol]] results in increased expression of KLRA22 mRNA (PMID 32741896)
- [estradiol 3-benzoate co-treated with [Testosterone co-treated with Estradiol]] results in increased expression of KLRC1 mRNA (PMID 32741896)
- [estradiol 3-benzoate co-treated with [Testosterone co-treated with Estradiol]] results in increased expression of KLRC2 mRNA (PMID 32741896)
- [estradiol 3-benzoate co-treated with [Testosterone co-treated with Estradiol]] results in increased expression of KLRC3 mRNA (PMID 32741896)
- [estradiol 3-benzoate co-treated with [Testosterone co-treated with Estradiol]] results in increased expression of KLRD1 mRNA (PMID 32741896)
- [estradiol 3-benzoate co-treated with [Testosterone co-treated with Estradiol]] results in increased expression of KLRE1 mRNA (PMID 32741896)
- [estradiol 3-benzoate co-treated with [Testosterone co-treated with Estradiol]] results in increased expression of KLRI1 mRNA (PMID 32741896)
- [estradiol 3-benzoate co-treated with [Testosterone co-treated with Estradiol]] results in increased expression of KLRI2 mRNA (PMID 32741896)
- [estradiol 3-benzoate co-treated with [Testosterone co-treated with Estradiol]] results in increased expression of KMO mRNA (PMID 32741896)
- [bisphenol A co-treated with Estradiol] results in increased expression of KMT5AL3 mRNA (PMID 26496021)
- [estradiol 3-benzoate co-treated with [Testosterone co-treated with Estradiol]] results in increased expression of KNG1 mRNA (PMID 32741896)
- [estradiol 3-benzoate co-treated with [Testosterone co-treated with Estradiol]] results in increased expression of KNG2L1 mRNA (PMID 32741896)
- [estradiol 3-benzoate co-treated with [Testosterone co-treated with Estradiol]] results in increased expression of KNL1 mRNA (PMID 32741896)
- [estradiol 3-benzoate co-treated with [Testosterone co-treated with Estradiol]] results in increased expression of KNSTRN mRNA (PMID 32741896)
- [bisphenol A co-treated with Estradiol] results in decreased expression of KPNA6 mRNA (PMID 26496021)
- [estradiol 3-benzoate co-treated with [Testosterone co-treated with Estradiol]] results in increased expression of KRT20 mRNA (PMID 32741896)
- [bisphenol A co-treated with Estradiol] results in increased expression of KRT32 mRNA (PMID 26496021)
- [estradiol 3-benzoate co-treated with [Testosterone co-treated with Estradiol]] results in increased expression of KRT36 mRNA (PMID 32741896)
- [estradiol 3-benzoate co-treated with [Testosterone co-treated with Estradiol]] results in increased expression of KRT7 mRNA (PMID 32741896)
- [bisphenol A co-treated with Estradiol] results in increased expression of KRT8 mRNA (PMID 26496021)
- [estradiol 3-benzoate co-treated with [Testosterone co-treated with Estradiol]] results in increased expression of KRTAP16-5 mRNA (PMID 32741896)
- [bisphenol A co-treated with Estradiol] results in decreased expression of KRTCAP2 mRNA (PMID 26496021)
- [estradiol 3-benzoate co-treated with [Testosterone co-treated with Estradiol]] results in increased expression of LACC1 mRNA (PMID 32741896)
- [estradiol 3-benzoate co-treated with [Testosterone co-treated with Estradiol]] results in increased expression of LAG3 mRNA (PMID 32741896)
- [bisphenol A co-treated with Estradiol] results in decreased expression of LAMC2 mRNA (PMID 26496021)
- [Estradiol co-treated with Plant Preparations] results in decreased expression of LAMC3 mRNA (PMID 26945725)
- [bisphenol A co-treated with Estradiol] results in decreased expression of LAMTOR2 mRNA (PMID 26496021)
- [estradiol 3-benzoate co-treated with [Testosterone co-treated with Estradiol]] results in increased expression of LAPTM5 mRNA (PMID 32741896)
- [estradiol 3-benzoate co-treated with [Testosterone co-treated with Estradiol]] results in increased expression of LAT2 mRNA (PMID 32741896)
- [estradiol 3-benzoate co-treated with [Testosterone co-treated with Estradiol]] results in increased expression of LBP mRNA (PMID 32741896)
- [estradiol 3-benzoate co-treated with [Testosterone co-treated with Estradiol]] results in increased expression of LCN2 mRNA (PMID 32741896)
- [Estradiol co-treated with Plant Preparations] results in increased expression of LCN2 mRNA (PMID 26945725)
- [estradiol 3-benzoate co-treated with [Testosterone co-treated with Estradiol]] results in increased expression of LCP2 mRNA (PMID 32741896)
- [bisphenol A co-treated with Estradiol] results in increased expression of LDHB mRNA (PMID 26496021)
- [bisphenol A co-treated with Estradiol] results in decreased expression of LEF1 mRNA (PMID 26496021)
- [bisphenol A co-treated with Estradiol] results in decreased expression of LEPR mRNA (PMID 26496021)
- [estradiol 3-benzoate co-treated with [Testosterone co-treated with Estradiol]] results in decreased expression of LEPR mRNA (PMID 32741896)
- LEPR protein affects the abundance of Estradiol (PMID 15093691)
- [estradiol 3-benzoate co-treated with [Testosterone co-treated with Estradiol]] results in increased expression of LGALS3BP mRNA (PMID 32741896)
- [bisphenol A co-treated with Estradiol] results in increased expression of LGALS4 mRNA (PMID 26496021)
- [bisphenol A co-treated with Estradiol] results in increased expression of LGALS9 mRNA (PMID 26496021)
- [estradiol 3-benzoate co-treated with [Testosterone co-treated with Estradiol]] results in increased expression of LGALS9 mRNA (PMID 32741896)
- [estradiol 3-benzoate co-treated with [Testosterone co-treated with Estradiol]] results in increased expression of LGI2 mRNA (PMID 32741896)
- [bisphenol A co-treated with Estradiol] results in increased expression of LGR4 mRNA (PMID 26496021)
- bisphenol A inhibits the reaction [Estradiol results in increased secretion of LHB protein] (PMID 20951796)
- bisphenol A promotes the reaction [Estradiol results in increased secretion of LHB protein] (PMID 21303948)
- [Estradiol co-treated with Progesterone] results in decreased secretion of LHB protein (PMID 19215433)
- [Estradiol co-treated with Progesterone] results in increased expression of LHB protein (PMID 17640482)
- [Estradiol co-treated with Testosterone] results in decreased secretion of LHB protein (PMID 2113863)
- [[Estradiol co-treated with Testosterone] results in decreased secretion of LHB protein] which results in decreased abundance of Testosterone (PMID 2113863)
- Estradiol inhibits the reaction [Cisplatin results in increased expression of LHB protein] (PMID 36567042)
- Estradiol inhibits the reaction [Tetrachlorodibenzodioxin results in increased expression of LHB mRNA] (PMID 21187122)
- LHB protein results in increased secretion of Estradiol (PMID 22247282)
- nociceptin (1-13) amide inhibits the reaction [PNOC protein inhibits the reaction [[Estradiol co-treated with Progesterone] results in increased expression of LHB protein]] (PMID 17640482)
- p-271 peptide inhibits the reaction [bisphenol A promotes the reaction [Estradiol results in increased secretion of LHB protein]] (PMID 21303948)
- p-271 peptide inhibits the reaction [Estradiol results in increased secretion of LHB protein] (PMID 21303948)
- PNOC protein inhibits the reaction [[Estradiol co-treated with Progesterone] results in increased expression of LHB protein] (PMID 17640482)
- [Testosterone co-treated with Estradiol] results in decreased secretion of LHB protein (PMID 909588)
- [bisphenol A co-treated with Estradiol] results in decreased expression of LHFPL1 mRNA (PMID 26496021)
- [estradiol 3-benzoate co-treated with [Testosterone co-treated with Estradiol]] results in increased expression of LHX8 mRNA (PMID 32741896)
- [bisphenol A co-treated with Estradiol] results in increased expression of LIFR mRNA (PMID 26496021)
- [bisphenol A co-treated with Estradiol] results in decreased expression of LIG4 mRNA (PMID 26496021)
- [estradiol 3-benzoate co-treated with [Testosterone co-treated with Estradiol]] results in increased expression of LILRA5 mRNA (PMID 32741896)
- [estradiol 3-benzoate co-treated with [Testosterone co-treated with Estradiol]] results in increased expression of LILRB3 mRNA (PMID 32741896)
- [estradiol 3-benzoate co-treated with [Testosterone co-treated with Estradiol]] results in increased expression of LILRB4 mRNA (PMID 32741896)
- [estradiol 3-benzoate co-treated with [Testosterone co-treated with Estradiol]] results in increased expression of LILRC2 mRNA (PMID 32741896)
- [bisphenol A co-treated with Estradiol] results in increased expression of LIMD2 mRNA (PMID 26496021)
- [Estradiol co-treated with Plant Preparations] results in increased expression of LIPF mRNA (PMID 26945725)
- [bisphenol A co-treated with Estradiol] results in decreased expression of LIPOGENIN mRNA (PMID 26496021)
- [bisphenol A co-treated with Estradiol] results in increased expression of LIX1 mRNA (PMID 26496021)
- Estradiol inhibits the reaction [Cisplatin results in increased expression of LMNA protein] (PMID 36567042)
- [bisphenol A co-treated with Estradiol] results in increased expression of LMNB1 mRNA (PMID 26496021)
- [estradiol 3-benzoate co-treated with [Testosterone co-treated with Estradiol]] results in increased expression of LOXL1 mRNA (PMID 32741896)
- [bisphenol A co-treated with Estradiol] results in decreased expression of LPCAT3 mRNA (PMID 26496021)
- [Estradiol co-treated with Plant Preparations] results in increased expression of LPO mRNA (PMID 26945725)
- [estradiol 3-benzoate co-treated with [Testosterone co-treated with Estradiol]] results in decreased expression of LRCOL1 mRNA (PMID 32741896)
- [bisphenol A co-treated with Estradiol] results in increased expression of LRFN4 mRNA (PMID 26496021)
- [estradiol 3-benzoate co-treated with [Testosterone co-treated with Estradiol]] results in increased expression of LRG1 mRNA (PMID 32741896)
- [bisphenol A co-treated with Estradiol] results in increased expression of LRIF1 mRNA (PMID 26496021)
- [bisphenol A co-treated with Estradiol] results in increased expression of LRIG3 mRNA (PMID 26496021)
- Estradiol promotes the reaction [Plant Preparations results in decreased expression of LRP2 mRNA] (PMID 26945725)
- [bisphenol A co-treated with Estradiol] results in decreased expression of LRP5 mRNA (PMID 26496021)
- [estradiol 3-benzoate co-treated with [Testosterone co-treated with Estradiol]] results in decreased expression of LRRC1 mRNA (PMID 32741896)
- [estradiol 3-benzoate co-treated with [Testosterone co-treated with Estradiol]] results in increased expression of LRRC17 mRNA (PMID 32741896)
- [bisphenol A co-treated with Estradiol] results in increased expression of LRRC34 mRNA (PMID 26496021)
- [Testosterone co-treated with Estradiol] results in increased expression of LRRC37A mRNA (PMID 32741896)
- [estradiol 3-benzoate co-treated with [Testosterone co-treated with Estradiol]] results in increased expression of LRRC4 mRNA (PMID 32741896)
- [bisphenol A co-treated with Estradiol] results in increased expression of LRRC49 mRNA (PMID 26496021)
- [estradiol 3-benzoate co-treated with [Testosterone co-treated with Estradiol]] results in decreased expression of LRRC73 mRNA (PMID 32741896)
- [estradiol 3-benzoate co-treated with [Testosterone co-treated with Estradiol]] results in increased expression of LRRC74A mRNA (PMID 32741896)
- [bisphenol A co-treated with Estradiol] results in increased expression of LRRN4CL mRNA (PMID 26496021)
- [estradiol 3-benzoate co-treated with [Testosterone co-treated with Estradiol]] results in increased expression of LRRN4CL mRNA (PMID 32741896)
- [Estradiol co-treated with Plant Preparations] results in decreased expression of LSAMP mRNA (PMID 26945725)
- [estradiol 3-benzoate co-treated with [Testosterone co-treated with Estradiol]] results in increased expression of LSP1 mRNA (PMID 32741896)
- [estradiol 3-benzoate co-treated with [Testosterone co-treated with Estradiol]] results in increased expression of LST1 mRNA (PMID 32741896)
- [estradiol 3-benzoate co-treated with [Testosterone co-treated with Estradiol]] results in increased expression of LTK mRNA (PMID 32741896)
- [bisphenol A co-treated with Estradiol] results in decreased expression of LTV1 mRNA (PMID 26496021)
- [estradiol 3-benzoate co-treated with [Testosterone co-treated with Estradiol]] results in increased expression of LY49I7 mRNA (PMID 32741896)
- [estradiol 3-benzoate co-treated with [Testosterone co-treated with Estradiol]] results in increased expression of LY49I9 mRNA (PMID 32741896)
- [estradiol 3-benzoate co-treated with [Testosterone co-treated with Estradiol]] results in increased expression of LY49S3 mRNA (PMID 32741896)
- [estradiol 3-benzoate co-treated with [Testosterone co-treated with Estradiol]] results in increased expression of LY49S6 mRNA (PMID 32741896)
- [estradiol 3-benzoate co-treated with [Testosterone co-treated with Estradiol]] results in increased expression of LY49SI1 mRNA (PMID 32741896)
- [estradiol 3-benzoate co-treated with [Testosterone co-treated with Estradiol]] results in increased expression of LY49SI2 mRNA (PMID 32741896)
- [estradiol 3-benzoate co-treated with [Testosterone co-treated with Estradiol]] results in increased expression of LY6AL mRNA (PMID 32741896)
